Characterised fungal biosynthetic genes: aspochalasins (FunBGCs)

Organism: Aspergillus flavipes KLA03

Genes, in cluster order
- aspoB: Diels-Alderase AspoB

References: PMID 35017571